Relations of Homo sapiens POP7 in Comparative Toxicogenomics Database, through Pathway Commons
Pathway Commons computed the links between genes from records about chemicals. Many just mean that two genes share a chemical or a treatment in the cited papers.

POP7 has its state changed by AQP7 [PMID 11972053, 32406909]; AQP9 [PMID 11972053, 19341753, 32406909]; AS3MT [PMID 28537708, 32406909]; CTSL [PMID 23968587, 32406909]; GSTO1 [PMID 16930657, 32406909]; PNP [PMID 12928150, 19248796, 32406909]; SLCO1B1 [PMID 16479312, 32406909].
POP7 is affected by Copper [PMID 19747488]; all-trans-retinoic acid [PMID 33167477]; aristolochic acid A [PMID 33212167]; arsenite(3-) [PMID 32406909]; benzo[a]pyrene [PMID 27901495]; benzo[a]pyrene diol epoxide I [PMID 20382639]; bisphenol A [PMID 33376534]; cobalt dichloride [PMID 19320972]; copper(II) sulfate [PMID 19549813]; crocidolite asbestos [PMID 29523930]; dioxygen [PMID 26516004]; leflunomide [PMID 28988120]; menadione [PMID 20044591]; piroxicam [PMID 21858171]; ribonucleotide; sodium arsenite [PMID 34032870]; thapsigargin [PMID 22378314]; valproic acid [PMID 23179753].
POP7 is in a complex with G3BP1.